 tRNA-guanine transglycosylase (Queuine tRNA-ribosyltransferase, tgt, UniProt B7UVU4)

Organism: Pseudomonas aeruginosa LESB58
EC: 2.4.2.29
Copies in the complex: 3

Function
Catalyzes the base-exchange of a guanine (G) residue with the queuine precursor 7-aminomethyl-7-deazaguanine (PreQ1) at position 34 (anticodon wobble position) in tRNAs with GU(N) anticodons (tRNA-Asp, -Asn, -His and -Tyr). Catalysis occurs through a double-displacement mechanism. The nucleophile active site attacks the C1' of nucleotide 34 to detach the guanine base from the RNA, forming a covalent enzyme-RNA intermediate. The proton acceptor active site deprotonates the incoming PreQ1, allowing a nucleophilic attack on the C1' of the ribose to form the product. After dissociation, two additional enzymatic reactions on the tRNA convert PreQ1 to queuine (Q), resulting in the hypermodified nucleoside queuosine (7-(((4,5-cis-dihydroxy-2-cyclopenten-1-yl)amino)methyl)-7-deazaguanosine).

Reactions catalysed
7-Aminomethyl-7-carbaguanine + tRNA guanine => 7-aminomethyl-7-deazaguanosine34 in tRNA + Guanine